ecm
Organism: Homo sapiens
Source: GO_Intercell, functional category of intercellular communication

Members (400):
- ABI3BP, ACAN, ACTA1, ACTB, ACTBL2, ACTG1, ACTN1, ACTN2, ACTN3, ACTR2, ACTR3, ADIPOQ, AEBP1, AGRN, AHNAK, AMBN, AMELX, AMELY, ANOS1, APOE, ARC, ARPC1B, ARPC2, ARPC3, ARPC4, ARPC5, ASPN, B2M, BGLAP, BGN, BMPER, CCN1, CD2AP, CHADL, CHI3L1, CILP, CLTC, CLTCL1, CMTM8, COL10A1, COL11A1, COL11A2, COL12A1, COL13A1, COL14A1, COL15A1, COL16A1, COL17A1, COL18A1, COL19A1
- COL1A1, COL1A2, COL21A1, COL22A1, COL23A1, COL24A1, COL25A1, COL27A1, COL28A1, COL2A1, COL3A1, COL4A1, COL4A2, COL4A3, COL4A4, COL4A5, COL4A6, COL5A1, COL5A2, COL5A3, COL6A1, COL6A2, COL6A3, COL6A5, COL6A6, COL7A1, COL8A1, COL8A2, COL9A1, COL9A2, COL9A3, COLQ, COMP, COPA, CRELD1, CROCC, CRYAB, CSRP1, CTHRC1, DAG1, DBNL, DCN, DES, DLG1, DPT, DSP, DSPP, DST, ECM1, EDIL3
- EFEMP1, EFEMP2, ELN, EMILIN1, EMILIN2, EMILIN3, ENAM, EPB41L2, ERBIN, ESM1, EVPL, FAU, FBLN1, FBLN2, FBLN5, FBN1, FBN2, FBN3, FCGBP, FGA, FGB, FGG, FGL2, FLG, FLG2, FMOD, FN1, FRAS1, GNL1, H1-8, H2AC1, H2AC12, H2AC14, H2AC15, H2AC18, H2AC20, H2AC21, H2AC25, H2AC4, H2AC6, H2AC7, H2AJ, H2AX, H2AZ1, H2AZ2, H2BC11, H2BC12, H2BC12L, H2BC13, H2BC14
- H2BC15, H2BC18, H2BC21, H2BC5, H2BC7, H2BC9, H3-3A, H3-4, H3C11, H3C15, H4C4, HAPLN1, HAPLN4, HLA-DRB1, HMCN1, HMCN2, HMOX1, HSPB6, HSPG2, IGFBP7, IMPG1, IMPG2, INA, JAG1, JUP, KRT1, KRT10, KRT12, KRT13, KRT14, KRT15, KRT16, KRT18, KRT19, KRT2, KRT24, KRT25, KRT26, KRT27, KRT28, KRT3, KRT31, KRT32, KRT33A, KRT33B, KRT34, KRT35, KRT36, KRT37, KRT38
- KRT5, KRT6A, KRT6B, KRT6C, KRT7, KRT71, KRT72, KRT73, KRT74, KRT75, KRT76, KRT77, KRT78, KRT79, KRT81, KRT83, KRT84, KRT85, KRT86, KRT9, LAD1, LAMA1, LAMA2, LAMA3, LAMA4, LAMA5, LAMB1, LAMB2, LAMB3, LAMC1, LAMC2, LAMC3, LTBP1, LTBP2, LTBP4, LUM, MACROH2A1, MACROH2A2, MAL2, MATN1, MATN2, MATN3, MEPE, MFAP2, MFAP4, MFAP5, MFGE8, MGP, MMRN1, MMRN2
- MRPL18, MSN, MUC17, MUC3A, MUC4, MUC5AC, MUC5B, MUC6, MXRA5, MYH11, MYL6, MYL6B, NEB, NEBL, NID1, NID2, NPNT, NUMA1, NUTF2, OC90, OGN, OLFM4, OPTC, OTOG, OTOGL, PCLO, PCOLCE, PI3, PLEC, PLS1, PODN, PODNL1, POSTN, POTEE, POTEF, POTEI, POTEJ, POTEKP, PPFIA2, PPL, PRELP, PRG2, PRG3, PRG4, PRPH, PSMD11, PSMD13, PXDN, RIMS2, RPL10A
- RPL11, RPL12, RPL14, RPL22, RPL23, RPL23A, RPL24, RPL26, RPL26L1, RPL27, RPL28, RPL3, RPL30, RPL31, RPL34, RPL35A, RPL37A, RPL39, RPL4, RPL5, RPLP0, RPLP2, RPS11, RPS13, RPS14, RPS15A, RPS16, RPS18, RPS19, RPS2, RPS20, RPS25, RPS26, RPS27A, RPS28, RPS29, RPS3, RPS3A, RPS4X, RPS5, RPS8, RPS9, RPSA, SBSPON, SEC13, SEPTIN7, SPARC, SPOCK1, SPON1, SPRR3
- SPTAN1, SPTBN1, SPTBN2, SPTBN4, SRPX, SRPX2, SSPOP, STATH, STX2, TECTA, TECTB, TFPI2, TGFBI, TGM3, THBS1, THBS2, THBS3, THSD4, TINAGL1, TLN1, TNC, TNXB, TPM4, TTN, TUBA1A, TUBA4A, TUBB, TUBB1, TUBB2A, TUBB3, TUBB4A, TUBB4B, TUBB6, TUBB8, TUBB8B, TUFT1, UBA52, UPK1B, VCAN, VCL, VIM, VPS25, VTN, VWA1, VWF, ZAN, ZP1, ZP2, ZP3, ZP4